TMEM2: innate immunity interactions
Curated in InnateDB. Organism: Homo sapiens.

- TMEM2 interacts with ELAVL1 (physical association; TMEM2 rna). anti bait coimmunoprecipitation, epithelial cell, cervical cancer cell line, PMID 19322201